Regulator: phosphatidylglycerol(1-)
Type: small molecule
Organism: Homo sapiens
Identifier: CHEBI:60523

Targets:
1. phosphatidylglycerol(1-) (small molecule) up-regulates the activity of CRLS1 by chemical activation. PMID 16678169